Class: protein

Members:
- Plasmodium falciparum isoleucyl-tRNA synthetase
- Plasmodium falciparum lysyl-tRNA synthetase
- Plasmodium falciparum phenylalanyl-tRNA synthetase alpha subunit
- Plasmodium falciparum prolyl-tRNA synthetase
- Plasmodium falciparum threonyl-tRNA synthetase
- Plasmodium falciparum tryptophanyl-tRNA synthetase

Target family: Aminoacyl-tRNA synthetases